# valine
Type: small molecule
Organism: Homo sapiens
Identifier: CHEBI:27266

Targets:
1. valine (small molecule) up-regulates the quantity of AminoAcids (stimulus). PMID 29259120
2. valine (small molecule) up-regulates the quantity of Val-tRNA(Val) (small molecule) as its precursor. PMID 30755602